Cobalamin (Cbl) metabolism

Organism: Homo sapiens
Source: Reactome R-HSA-9759218; GO: cobalamin metabolic process (GO:0009235)

The reactions by which adenosylcobalamin (AdoCbl) and methylcobalamin (MeCbl) cofactors are synthesized and regenerated are annotated here (Banerjee et al. 2021).
Evidence (PubMed): 33797888

Parent pathway: Cobalamin (Cbl, vitamin B12) transport and metabolism

Steps in order:

1. MMACHC dealkylates RCbl
Inputs: MMACHC + GSH + RCbl
Outputs: R-GSH + MMACHC:cob(I)alamin + H+
Location: cytosol
Catalysed by: MMACHC, transferase activity, transferring alkyl or aryl (other than methyl) groups (EC 2.5, 2.5.1)
MMACHC (Methylmalonic aciduria and homocystinuria type C protein, aka cblC protein) catalyses the removal of the "R" group (formally, the upper axial ligand) from RCbl (eg dealkylation of AdoCbl and MeCbl) coupled to its reduction to cob(I)alamin (+1 oxidation state) (Hannibal et al. 2009; Kim et al. 2009; Koutmos et al. 2011).
Defects in MMACHC cause methylmalonic aciduria and homocystinuria type cblC (MMAHCC; MIM:277400). MMAHCC is the most common disorder of Cbl metabolism and is characterised by decreased levels of the coenzymes adenosylcobalamin (AdoCbl) and methylcobalamin (MeCbl). Affected individuals may have developmental, haematologic, neurologic, metabolic, ophthalmologic, and dermatologic clinical findings (Lerner Ellis et al. 2006).
Where:
  GSH = glutathionate(1-)
  RCbl = R-cob(III)alamin
  R-GSH = S-substituted glutathione(1-)
  MMACHC:cob(I)alamin = complex of B12s, MMACHC
  B12s = cob(I)alamin(1-)
Evidence (PubMed): 19801555, 19447654, 16311595, 21697092
Follows, from another pathway: ABCD4:LMBRD1 transports RCbl from lysosomal lumen to cytosol (in Transport of RCbl within the body)
Followed by: step 2

2. 2 cob(I)alamin + H(+) + NAD(+) => 2 cob(II)alamin + NADH
Inputs: 2 MMACHC:cob(I)alamin + H+ + NAD
Outputs: NADH + 2 MMACHC:cob(II)alamin
Location: cytosol
Catalysed by: Protein, oxidoreductase activity (EC 1)
Cob(I)alamin bound to MMACHC (Methylmalonic aciduria and homocystinuria type C protein, aka cblC protein) is oxidized to cob(II)alamin. Possible mechanisms for this conversion have been described (Banerjee et al. 2021). The reaction is annotated here with an unknown enzyme catalyst; its chemistry is inferred from that of the bacterial system described by Walker et al. (1969).
Where:
  MMACHC:cob(II)alamin = complex of MMACHC, B12r
  B12r = cob(II)alamin
Evidence (PubMed): 33797888, 4390543
Followed by: step 4

3. MMACHC decyanates CNCbl
Inputs: NADPH + 2 CNCbl + 2 MMACHC + H+
Outputs: 2 HCN + 2 MMACHC:cob(II)alamin + NADP+
Location: cytosol
Catalysed by: MMACHC, cyanocobalamin reductase (cyanide-eliminating) (NADP+) activity (EC 1.16.1.6)
Cyanocobalamin (CNCbl), a semisynthetic molecule produced from bacterial hydroxocobalamin that is used in many pharmaceuticals and as a food additive, is one of the dietary cobalamins bound successively by TCN1, CBLIF, TCN2 and transported to cells throughout the body (Randaccio et al. 2010). In these cells, CNCbl is reductively decyanated by MMACHC (methylmalonic aciduria and homocystinuria type C protein) to produce cob(II)alamin (vitamin B12r) and hydrogen cyanide (HCN) (Kim et al. 2008), preparatory to its conversion to active cofactors methylcobalamin and adenosylcobalamin.
Where:
  CNCbl = cyanocob(III)alamin
  HCN = hydrogen cyanide
Evidence (PubMed): 18779575, 21697092, 20657474
Follows, from another pathway: ABCD4:LMBRD1 transports RCbl from lysosomal lumen to cytosol (in Transport of RCbl within the body)
Followed by: step 4

4. MMACHC:cob(II)alamin binds MMADHC
Inputs: MMACHC:cob(II)alamin + MMADHC
Outputs: MMACHC:MMADHC:B12r
Location: cytosol
Catalysed by: MMADHC, molecular carrier activity
MMACHC (Methylmalonic aciduria and homocystinuria type C protein) complexed with cob(II)alamin (vitamin B12r) binds to MMADHC (methylmalonic aciduria and homocystinuria type D protein). Formation of this complex is required for the targeted delivery of cob(II)alamin to both cytosolic and mitochondrial enzymes (Mah et al. 2013, Plesa et al. 2011, Deme et al. 2012). but details of the mechanisms involved remain unclear (Banerjee et al. 2021).
Defects in MMADHC cause methylmalonic aciduria and homocystinuria type cblD (MMAHCD; MIM:277410), a disorder of Cbl metabolism characterized by decreased levels of the coenzymes adenosylcobalamin (AdoCbl) and methylcobalamin (MeCbl) (Coelho et al. 2008).
Where:
  MMACHC:MMADHC:B12r = complex of MMACHC:cob(II)alamin, MMADHC
Evidence (PubMed): 33797888, 22832074, 18385497, 21071249, 23270877
Followed by: step 9, step 5

5. cob(II)alamin is transferred from MMACHC:MMADHC:cob(II)alamin to MTRR:MTR
Inputs: MMACHC:MMADHC:B12r + MTRR:MTR
Outputs: MTRR:MTR:cob(II)alamin + MMADHC + MMACHC
Location: cytosol
Catalysed by: MTRR:MTR, molecular carrier activity (active unit: MTRR)
In a sequence of events that is still not well understood, cob(II)alamin is transferred from its complex with MMACHC (Methylmalonic aciduria and homocystinuria type C protein) and MMADHC (Methylmalonic aciduria and homocystinuria type D protein) to the complex of MTRR (methionine synthase reductase) and methionine synthase (MTR) (Banerjee et al. 2021; Deme et al. 2012; Mah et al. 2013; Plesa et al. 2011; Wolthers & Scrutton 2007; Wolthers & Scrutton 2009) and the MMACHC:MMADHC complex dissociates.
Where:
  MTRR:MTR = complex of MTRR:FMN:FAD, MTR:Zn2+
  MTRR:FMN:FAD = complex of FAD(3-), FMN, MTRR
  MTR:Zn2+ = complex of MTR, Zn2+
  MTRR:MTR:cob(II)alamin = complex of B12r, MTRR:MTR
Evidence (PubMed): 33797888, 22832074, 17892308, 21071249, 19243433, 17477549, 23270877
Followed by: step 6

6. MTRR reduces cob(II)alamin to meCbl
Inputs: NADPH + 2 MTRR:MTR:cob(II)alamin + 2 SAM
Outputs: 2 MTRR:MTR:MeCbl + H+ + 2 SAH + NADP+
Location: cytosol
Catalysed by: MTRR:MTR:cob(II)alamin, [methionine synthase] reductase (NADPH) activity (active unit: MTRR:FMN:FAD) (EC 1.16.1.8)
Methionine synthase reductase (MTRR), in a stable complex with methionine synthase (MTR), catalyzes the reduction of cob(II)alamin to methylcobalamin (MeCbl), the cofactor form required for MTR activity. This reductive methylation reaction uses S adenosylmethionine (AdoMet, SAM) as a methyl donor. MTRR requires 1 FMN and 1 FAD per subunit for activity (Wolthers & Scrutton 2007, Wolthers & Scrutton 2009).
An important role for this reaction in the cell is maintenance of the pool of MeCbl-associated MTR. At a low rate, cobalamin bound to MTR is spontaneously oxidized to form cob(II)alamin. When this happens, MTRR this reductive methylation reaction restores cob(II)alamin to MeCbl (Hall et al. 2000).
Defects in MTRR cause methylcobalamin deficiency type E (cblE; MIM:236270) (Wilson et al. 1999). Patients with cblE exhibit megaloblastic anemia and hyperhomocysteinemia. AdoMet is used as a methyl donor in many biological reactions and its demethylation produces homocysteine. Remethylation is carried out by MTR in conjunction with MTRR but in cblE patients, MTR bound cobalamin cannot be reduced by defective MTRR to form a functional enzyme thus homocysteine accumulates. Mutations in MTRR that cause cblE include Leu576del (Leclerc et al. 1998) and S454L (Zavadakova et al. 2005). In terms of frequency, the most common MTRR mutation is a c.903+469C>T mutation which creates a novel splice site deep in an intron and results in inclusion of a 140 bp insertion in MTRR mRNA (Homolova et al. 2010). Wilson et al. showed that a 66A G polymorphism, resulting in an Ile22Met (I22M) substitution, is associated with susceptibility to folate sensitive neural tube defects (FS NTD; MIM:601634) (Wilson et al. 1999b, Doolin et al. 2002). Serum deficiency of vitamin B12 increased the effect.
Where:
  SAM = S-adenosyl-L-methionine zwitterion
  MTRR:MTR:MeCbl = complex of MTR:Zn2+:MeCbl, MTRR:FMN:FAD
  MTR:Zn2+:MeCbl = complex of MTR, MeCbl, Zn2+
  MeCbl = methylcobalamin
  SAH = S-adenosyl-L-homocysteine zwitterion
Evidence (PubMed): 10444342, 10978155, 17892308, 12375236, 19243433, 17477549, 10484769
Followed by: step 7

7. Methionine is reformed
Inputs: MTRR:MTR:MeCbl + HCYS
Outputs: L-methionine + MTRR:MTR:cob(I)alamin
Location: cytosol
Catalysed by: MTRR:MTR:MeCbl, methionine synthase activity (active unit: MTR) (EC 2.1.1.13)
Methionine synthase (MTR) mediates the continuous shuttling of cobalamin (Cbl) between two forms, cob(I)alamin and MeCbl. In this half reaction, the methyl group from MeCbl is transferred to homocysteine (HYCS) to form methionine and regenerate cob(I)alamin (Hall et al. 2000; Leclerc et al. 1996).
Where:
  HCYS = L-homocysteine zwitterion
  L-methionine = L-methionine zwitterion
  MTRR:MTR:cob(I)alamin = complex of MTRR:FMN:FAD, MTR:Zn2+:cob(I)alamin
  MTR:Zn2+:cob(I)alamin = complex of B12s, MTR, Zn2+
Evidence (PubMed): 10978155, 8968737
Follows, from another pathway: FPGS-2 transforms 5-methyl-THF to 5-methyl-THFPG (in Metabolism of folate and pterines); MTHFR dimer reduces 5,10-methylene-THFPG to 5-methyl-THFPG (in Metabolism of folate and pterines); AHCY:NAD+ tetramer hydrolyses AdoHcy (in Sulfur amino acid metabolism)
Followed by: step 8
Leads on, in another pathway, to: MAT1A multimers transfer Ado from ATP to L-Met (in Sulfur amino acid metabolism)

8. MTR transfers CH3 group from 5-methyl-THF to cob(I)alamin
Inputs: 5-methyl-THF + MTRR:MTR:cob(I)alamin
Outputs: MTRR:MTR:MeCbl + THF
Location: cytosol
Catalysed by: MTRR:MTR:cob(I)alamin, methionine synthase activity (active unit: MTR) (EC 2.1.1.13)
Methionine synthase (MTR) mediates the continuous shuttling of cobalamin (Cbl) between two forms, cob(I)alamin and MeCbl. In this half reaction, the methyl group from 5 methyltetrahydrofolate (5-methyl-THF) is transferred to enzyme bound cob(I)alamin to form MeCbl (Hall et al. 2000). Defects in MTR cause methylcobalamin deficiency type G (cblG, methionine synthase deficiency; MIM:250940), an autosomal recessive inherited disease that causes mental retardation, macrocytic anemia, and homocystinuria (Leclerc et al. 1996).
Where:
  5-methyl-THF = (6S)-5-methyltetrahydrofolate(2-)
  THF = (6S)-5,6,7,8-tetrahydrofolate(2-)
Evidence (PubMed): 8968737

9. MMADHC targets cytosolic cob(II)alamin for entry to mitochondria
Inputs: MMACHC:MMADHC:B12r [cytosol]
Outputs: MMADHC [cytosol] + B12r [mitochondrial matrix] + MMACHC [cytosol]
Catalysed by: MMACHC:MMADHC:B12r [cytosol], molecular carrier activity (active unit: MMADHC)
MMADHC (Methylmalonic aciduria and homocystinuria type D protein) has sequence homology with a bacterial ATP binding cassette transporter and contains a putative cobalamin binding motif and a putative mitochondrial targeting sequence. It is required for cob(II)alamin (B12r) uptake by mitochondria (Stucki et al. 2012, Coelho et al. 2008), whereupon the complex of the two proteins dissociates, but the actual mechanism of transport into the mitochondrion is unknown (Banerjee et al. 2021).
Evidence (PubMed): 33797888, 22156578, 18385497
Followed by: step 10

10. MMAB adenosylates cob(I)alamin
Inputs: 2 ATP + 2 B12r + FADH2
Outputs: 2 PPP + 2 AdoCbl + FAD + 3 H+
Location: mitochondrial matrix
Catalysed by: 3xMMAB, corrinoid adenosyltransferase activity (active unit: MMAB) (EC 2.5.1.17)
In a complex reaction, MMAB (mitochondrial cob(I)yrinic acid a,c diamide adenosyltransferase) homotrimer mediates the conversion of cob(II)alamin to a transient cob(I)alamin form which is then adenosylated to form adenosylcobalamin (AdoCbl) (Banerjee et al. 2021; Campanello et al. 2018; Fan & Bobik 2008, Leal et al. 2003; Stich et al. 2005). Defects in MMAB cause methylmalonic aciduria type cblB (MMAB aka methylmalonic aciduria type B or vitamin B12 responsive methylmalonicaciduria of cblB complementation type; MIM:251110). Affected individuals have potentially life-threatening methylmalonic aciduria and metabolic ketoacidosis, despite a functional methylmalonyl CoA mutase (Dobson et al. 2002).
Where:
  PPP = triphosphate ion
  AdoCbl = cobamamide
  3xMMAB = complex of 3 MMAB
Evidence (PubMed): 33797888, 12438653, 12514191, 15913339, 30282455, 18251506
Followed by: step 11

11. MMAA:MUT binds AdoCbl
Inputs: AdoCbl + 2xMMAA:2xMUT
Outputs: 2xMMAA:2xMUT:AdoCbl
Location: mitochondrial matrix
Catalysed by: 2xMMAA:2xMUT, molecular carrier activity (active unit: MMAA)
Methylmalonyl-CoA mutase (MUT aka MCM) (Jansen et al. 1989) utilises adenosylcobalamin (AdoCbl) as a cofactor and catalyses interchange of a carbonyl-CoA group and a hydrogen atom in conversion of methymalonyl-CoA to form succinyl-CoA, a precursor for the citric acid cycle. MUT has a homodimeric structure and is located in the mitochondrial matrix. Defects in MUT cause methylmalonic aciduria type mut (MMAM; MIM:251000), an often fatal disorder of organic acid metabolism (Worgan et al. 2006).
Methylmalonic aciduria type A protein (MMAA) (Dobson et al. 2002) is thought to act as a chaperone to MUT and is suggested to play a dual role with regards to MUT protection and reactivation.
Defects in MMAA cause methylmalonic aciduria type cblA (MMAA aka methylmalonic aciduria type A or vitamin B12-responsive methylmalonicaciduria of cblA complementation type; MIM:251100). Affected individuals accumulate methylmalonic acid in the blood and urine and are prone to potentially life threatening acidotic crises in infancy or early childhood (Dobson et al. 2002, Lerner-Ellis et al. 2004).
Where:
  2xMMAA:2xMUT = complex of 2xMUT, 2xMMAA
  2xMUT = complex of 2 MUT (MMUT)
  2xMMAA = complex of 2 MMAA
  2xMMAA:2xMUT:AdoCbl = complex of AdoCbl, 2xMMAA:2xMUT
Evidence (PubMed): 12438653, 2567699, 15523652, 16281286
Leads on, in another pathway, to: MUT isomerises L-MM-CoA to SUCC-CoA (in Propionyl-CoA catabolism)

Participating genes (7): MMAA, MMAB, MMACHC, MMADHC, MMUT, MTR, MTRR